Organism: Legionella pneumophila (strain Lens)

Member: Anhydro-N-acetylmuramic acid kinase, gene anmK (lpl1354), UniProt Q5WWU5, EC 2.7.1.170
  1,6-anhydro-N-acetyl-beta-muramate + ATP + H2O = N-acetyl-D-muramate 6-phosphate + ADP + H(+) [RHEA:24952]
  Function: Catalyzes the specific phosphorylation of 1,6-anhydro-N-acetylmuramic acid (anhMurNAc) with the simultaneous cleavage of the 1,6-anhydro ring, generating MurNAc-6-P. Is required for the utilization of anhMurNAc either imported from the medium or derived from its own cell wall murein, and thus plays a role in cell wall recycling.
  Evidence for the pathway: by sequence model

Pathway: 1,6-anhydro-N-acetylmuramate degradation (amino-sugar metabolism) in Legionella pneumophila (strain Lens).
